Data on one enzyme class from the literature (BRENDA)
Reaction: a 3alpha-hydroxy bile acid CoA ester + NAD+ = a 3-oxo bile acid CoA ester + NADH + H+

Mallonee, D.H.; Lijewski, M.A.; Hylemon, P.B. Expression in Escherichia coli and characterization of a bile acid-inducible 3alpha-hydroxysteroid dehydrogenase from Eubacterium sp. strain VPI 12708 (1995), Curr. Microbiol., 30, 259-263.
Organisms: Eubacterium sp., Eubacterium sp. VPI 12708
Substrates and products: cholic acid + NAD+ -> ? + NADH + H+ [Eubacterium sp.]; choloyl-CoA + NAD+ -> 3-oxocholoyl-CoA + NADH + H+ (preferred substrate) [Eubacterium sp.]
Cofactors: NAD+ (preferred cofactor) [Eubacterium sp.]
Subunits: x * 27000, SDS-PAGE [Eubacterium sp.]
Molecular weight: 27000 Da (x * 27000, SDS-PAGE) [Eubacterium sp.]
Cloning: expressed in Escherichia coli Hms174(DE3) cells [Eubacterium sp.]
Purification: AP-2 DEAE column chromatography [Eubacterium sp.]

Gopal-Srivastava, R.; Mallonee, D.H.; White, W.B.; Hylemon, P.B. Multiple copies of a bile acid-inducible gene in Eubacterium sp. strain VPI 12708 (1990), J. Bacteriol., 172, 4420-4426.
Organisms: Eubacterium sp., Eubacterium sp. VPI 12708
Natural substrates and products: 3alpha-hydroxy bile acid CoA ester + NAD+ -> 3-oxo bile acid CoA ester + NADH + H+ [Eubacterium sp., Eubacterium sp. VPI 12708]
Subunits: x * 27000, SDS-PAGE [Eubacterium sp.]
Molecular weight: 27000 Da (x * 27000, SDS-PAGE) [Eubacterium sp.]

Mallonee, D.H.; Hylemon, P.B. Use of a short A/T-rich cassette for enhanced expression of cloned genes in Escherichia coli (1999), Mol. Biotechnol., 11, 27-35.
Organisms: Eubacterium sp., Eubacterium sp. VPI 12708
Natural substrates and products: 3alpha-hydroxy bile acid CoA ester + NAD+ -> 3-oxo bile acid CoA ester + NADH + H+ [Eubacterium sp., Eubacterium sp. VPI 12708]
Cloning: expressed in Escherichia coli BL21(DE3) cells [Eubacterium sp.]

Bhowmik, S.; Jones, D.H.; Chiu, H.P.; Park, I.H.; Chiu, H.J.; Axelrod, H.L.; Farr, C.L.; Tien, H.J.; Agarwalla, S.; Lesley, S.A. Structural and functional characterization of BaiA, an enzyme involved in secondary bile acid synthesis in human gut microbe (2014), Proteins, 82, 216-229.
Organisms: [Clostridium] scindens, [Clostridium] scindens VPI 12708
Substrates and products: 3-oxochenodeoxycholoyl-CoA + NAD+ -> ? + NADH + H+ [[Clostridium] scindens, [Clostridium] scindens VPI 12708]; 3-oxocholoyl CoA + NAD+ -> ? + NADH + H+ [[Clostridium] scindens, [Clostridium] scindens VPI 12708]; 3-oxodeoxycholoyl-CoA + NAD+ -> ? + NADH + H+ [[Clostridium] scindens, [Clostridium] scindens VPI 12708]; 3-oxolithocholoyl-CoA + NAD+ -> ? + NADH + H+ [[Clostridium] scindens, [Clostridium] scindens VPI 12708]; chenodeoxycholic acid + NAD+ -> 7-alpha-hydroxy-3-oxo-5beta-cholanate + NADH + H+ [[Clostridium] scindens, [Clostridium] scindens VPI 12708]; chenodeoxycholoyl-CoA + NADP+ -> 3-oxochenodeoxycholoyl-CoA + NADPH + H+ [[Clostridium] scindens]; chenodeoxycholyl CoA + NAD+ -> 3-oxo-chenodeoxycholy-CoA + NADH + H+ [[Clostridium] scindens]; cholic acid + NAD+ -> 3-oxocholic acid + NADH + H+ [[Clostridium] scindens]; choloyl-CoA + NAD+ -> 3-oxocholoyl-CoA + NADH + H+ [[Clostridium] scindens]; deoxycholoyl-CoA + NAD+ -> 3-oxodeoxycholoyl-CoA + NADH + H+ [[Clostridium] scindens]; glycocholic acid + NAD+ -> N-[7alpha,12-alpha-3,24-dioxo-5beta-cholan-24-yl]glycine + NADH + H+ [[Clostridium] scindens]; lithocholoyl-CoA + NAD+ -> 3-oxolithocholoyl-CoA + NADH + H+ [[Clostridium] scindens]; taurocholic acid + NAD+ -> 3-oxotaurocholic acid + NADH + H+ [[Clostridium] scindens]
Cofactors: NAD+ (preferred cofactor) [[Clostridium] scindens]
KM: 0.0011 mM for 3-oxochenodeoxycholoyl-CoA (wild type enzyme isoform BaiA2, at pH 8.7 and 37°C) [[Clostridium] scindens]; 0.0013 mM for 3-oxolithocholoyl-CoA (wild type enzyme isoform BaiA2, at pH 8.7 and 37°C) [[Clostridium] scindens]; 0.0015 mM for 3-oxodeoxycholoyl-CoA (wild type enzyme isoform BaiA2, at pH 8.7 and 37°C) [[Clostridium] scindens]; 0.0018 mM for 3-oxocholoyl-CoA (wild type enzyme isoform BaiA2, at pH 8.7 and 37°C) [[Clostridium] scindens]; 0.0033 mM for 3-oxochenodeoxycholoyl-CoA (wild type enzyme isoform BaiA1, at pH 8.7 and 37°C) [[Clostridium] scindens]; 0.0056 mM for 3-oxodeoxycholoyl-CoA (wild type enzyme isoform BaiA1, at pH 8.7 and 37°C) [[Clostridium] scindens]; 0.0067 mM for NAD+ (wild type enzyme isoform BaiA2, at pH 8.7 and 37°C) [[Clostridium] scindens]; 0.0083 mM for 3-oxolithocholoyl-CoA (wild type enzyme isoform BaiA1, at pH 8.7 and 37°C) [[Clostridium] scindens]; 0.0091 mM for 3-oxocholoyl-CoA (wild type enzyme isoform BaiA1, at pH 8.7 and 37°C) [[Clostridium] scindens]; 0.015 mM for NADP+ (mutant E42A of isoform BaiA2, at pH 8.7 and 37°C) [[Clostridium] scindens]; 0.016 mM for deoxycholoyl-CoA (wild type enzyme isoform BaiA1, at pH 8.7 and 37°C) [[Clostridium] scindens]; 0.017 mM for NAD+ (mutant E42A of isoform BaiA2, at pH 8.7 and 37°C) [[Clostridium] scindens]; 0.017 mM for NAD+ (wild type enzyme isoform BaiA1, at pH 8.7 and 37°C) [[Clostridium] scindens]; 0.017 mM for deoxycholoyl-CoA (wild type enzyme isoform BaiA2, at pH 8.7 and 37°C) [[Clostridium] scindens]; 0.018 mM for lithocholoyl-CoA (wild type enzyme isoform BaiA2, at pH 8.7 and 37°C) [[Clostridium] scindens]; 0.022 mM for lithocholoyl-CoA (wild type enzyme isoform BaiA1, at pH 8.7 and 37°C) [[Clostridium] scindens]; 0.023 mM for chenodeoxycholoyl-CoA (wild type enzyme isoform BaiA2, at pH 8.7 and 37°C) [[Clostridium] scindens]; 0.032 mM for choloyl-CoA (wild type enzyme isoform BaiA2, at pH 8.7 and 37°C) [[Clostridium] scindens]; 0.053 mM for chenodeoxycholoyl-CoA (wild type enzyme isoform BaiA1, at pH 8.7 and 37°C) [[Clostridium] scindens]; 0.084 mM for NADP+ (wild type enzyme isoform BaiA2, at pH 8.7 and 37°C) [[Clostridium] scindens]; 0.106 mM for choloyl-CoA (wild type enzyme isoform BaiA1, at pH 8.7 and 37°C) [[Clostridium] scindens]; 0.201 mM for taurocholic acid (wild type enzyme isoform BaiA2, at pH 8.7 and 37°C) [[Clostridium] scindens]; 0.205 mM for glycocholic acid (wild type enzyme isoform BaiA2, at pH 8.7 and 37°C) [[Clostridium] scindens]; 0.329 mM for taurocholic acid (wild type enzyme isoform BaiA1, at pH 8.7 and 37°C) [[Clostridium] scindens]; 0.334 mM for chenodeoxycholic acid (wild type enzyme isoform BaiA2, at pH 8.7 and 37°C) [[Clostridium] scindens]; 0.383 mM for glycocholic acid (wild type enzyme isoform BaiA1, at pH 8.7 and 37°C) [[Clostridium] scindens]; 0.555 mM for chenodeoxycholic acid (wild type enzyme isoform BaiA1, at pH 8.7 and 37°C) [[Clostridium] scindens]; 0.802 mM for cholic acid (wild type enzyme isoform BaiA2, at pH 8.7 and 37°C) [[Clostridium] scindens]; 0.883 mM for NADP+ (wild type enzyme isoform BaiA1, at pH 8.7 and 37°C) [[Clostridium] scindens]; 1.158 mM for cholic acid (wild type enzyme isoform BaiA1, at pH 8.7 and 37°C) [[Clostridium] scindens]
kcat: 0.025 s-1 for NADP+ (wild type enzyme isoform BaiA2, at pH 8.7 and 37°C) [[Clostridium] scindens]; 0.05 s-1 for NADP+ (mutantE42A of isoform BaiA2, at pH 8.7 and 37°C) [[Clostridium] scindens]; 0.055 s-1 for chenodeoxycholic acid (wild type enzyme isoform BaiA2, at pH 8.7 and 37°C) [[Clostridium] scindens]; 0.089 s-1 for NAD+ (wild type enzyme isoform BaiA2, at pH 8.7 and 37°C) [[Clostridium] scindens]; 0.09 s-1 for cholic acid (wild type enzyme isoform BaiA2, at pH 8.7 and 37°C) [[Clostridium] scindens]; 0.11 s-1 for NADP+ (wild type enzyme isoform BaiA1, at pH 8.7 and 37°C) [[Clostridium] scindens]; 0.12 s-1 for 3-oxolithocholoyl-CoA (wild type enzyme isoform BaiA2, at pH 8.7 and 37°C) [[Clostridium] scindens]; 0.14 s-1 for 3-oxocholoyl-CoA (wild type enzyme isoform BaiA2, at pH 8.7 and 37°C) [[Clostridium] scindens]; 0.145 s-1 for glycocholic acid (wild type enzyme isoform BaiA2, at pH 8.7 and 37°C) [[Clostridium] scindens]; 0.15 s-1 for taurocholic acid (wild type enzyme isoform BaiA2, at pH 8.7 and 37°C) [[Clostridium] scindens]; 0.15 s-1 for 3-oxodeoxycholoyl-CoA (wild type enzyme isoform BaiA2, at pH 8.7 and 37°C) [[Clostridium] scindens]; 0.16 s-1 for deoxycholoyl-CoA (wild type enzyme isoform BaiA2, at pH 8.7 and 37°C) [[Clostridium] scindens]; 0.17 s-1 for choloyl-CoA (wild type enzyme isoform BaiA2, at pH 8.7 and 37°C) [[Clostridium] scindens]; 0.17 s-1 for 3-oxochenodeoxycholoyl-CoA (wild type enzyme isoform BaiA2, at pH 8.7 and 37°C) [[Clostridium] scindens]; 0.18 s-1 for lithocholoyl-CoA (wild type enzyme isoform BaiA2, at pH 8.7 and 37°C) [[Clostridium] scindens]; 0.2 s-1 for chenodeoxycholoyl-CoA (wild type enzyme isoform BaiA2, at pH 8.7 and 37°C) [[Clostridium] scindens]; 0.25 s-1 for chenodeoxycholic acid (wild type enzyme isoform BaiA1, at pH 8.7 and 37°C) [[Clostridium] scindens]; 0.27 s-1 for cholic acid (wild type enzyme isoform BaiA1, at pH 8.7 and 37°C) [[Clostridium] scindens]; 0.3 s-1 for NAD+ (wild type enzyme isoform BaiA1, at pH 8.7 and 37°C) [[Clostridium] scindens]; 0.32 s-1 for NAD+ (mutant E42A of isoform BaiA2, at pH 8.7 and 37°C) [[Clostridium] scindens]; 0.4 s-1 for taurocholic acid (wild type enzyme isoform BaiA1, at pH 8.7 and 37°C) [[Clostridium] scindens]; 0.4 s-1 for 3-oxochenodeoxycholoyl-CoA (wild type enzyme isoform BaiA1, at pH 8.7 and 37°C) [[Clostridium] scindens]; 0.42 s-1 for glycocholic acid (wild type enzyme isoform BaiA1, at pH 8.7 and 37°C) [[Clostridium] scindens]; 0.55 s-1 for 3-oxocholoyl-CoA (wild type enzyme isoform BaiA1, at pH 8.7 and 37°C) [[Clostridium] scindens]; 0.7 s-1 for 3-oxolithocholoyl-CoA (wild type enzyme isoform BaiA1, at pH 8.7 and 37°C) [[Clostridium] scindens]; 0.73 s-1 for lithocholoyl-CoA (wild type enzyme isoform BaiA1, at pH 8.7 and 37°C) [[Clostridium] scindens]; 0.73 s-1 for 3-oxodeoxycholoyl-CoA (wild type enzyme isoform BaiA1, at pH 8.7 and 37°C) [[Clostridium] scindens]; 0.82 s-1 for chenodeoxycholoyl-CoA (wild type enzyme isoform BaiA1, at pH 8.7 and 37°C) [[Clostridium] scindens]; 0.87 s-1 for deoxycholoyl-CoA (wild type enzyme isoform BaiA1, at pH 8.7 and 37°C) [[Clostridium] scindens]; 1.23 s-1 for choloyl-CoA (wild type enzyme isoform BaiA1, at pH 8.7 and 37°C) [[Clostridium] scindens]
kcat/KM: 0.12 mM-1 s-1 for cholic acid (wild type enzyme isoform BaiA2, at pH 8.7 and 37°C) [[Clostridium] scindens]; 0.13 mM-1 s-1 for NADP+ (wild type enzyme isoform BaiA1, at pH 8.7 and 37°C) [[Clostridium] scindens]; 0.17 mM-1 s-1 for chenodeoxycholic acid (wild type enzyme isoform BaiA2, at pH 8.7 and 37°C) [[Clostridium] scindens]; 0.23 mM-1 s-1 for cholic acid (wild type enzyme isoform BaiA1, at pH 8.7 and 37°C) [[Clostridium] scindens]; 0.3 mM-1 s-1 for NADP+ (wild type enzyme isoform BaiA2, at pH 8.7 and 37°C) [[Clostridium] scindens]; 0.45 mM-1 s-1 for chenodeoxycholic acid (wild type enzyme isoform BaiA1, at pH 8.7 and 37°C) [[Clostridium] scindens]; 0.72 mM-1 s-1 for glycocholic acid (wild type enzyme isoform BaiA2, at pH 8.7 and 37°C) [[Clostridium] scindens]; 0.73 mM-1 s-1 for taurocholic acid (wild type enzyme isoform BaiA2, at pH 8.7 and 37°C) [[Clostridium] scindens]; 1 mM-1 s-1 for taurocholic acid (wild type enzyme isoform BaiA1, at pH 8.7 and 37°C) [[Clostridium] scindens]; 1 mM-1 s-1 for glycocholic acid (wild type enzyme isoform BaiA1, at pH 8.7 and 37°C) [[Clostridium] scindens]; 3.3 mM-1 s-1 for NADP+ (mutantE42A of isoform BaiA2, at pH 8.7 and 37°C) [[Clostridium] scindens]; 5.22 mM-1 s-1 for choloyl-CoA (wild type enzyme isoform BaiA2, at pH 8.7 and 37°C) [[Clostridium] scindens]; 8.7 mM-1 s-1 for chenodeoxycholoyl-CoA (wild type enzyme isoform BaiA2, at pH 8.7 and 37°C) [[Clostridium] scindens]; 9.32 mM-1 s-1 for deoxycholoyl-CoA (wild type enzyme isoform BaiA2, at pH 8.7 and 37°C) [[Clostridium] scindens]; 10.18 mM-1 s-1 for lithocholoyl-CoA (wild type enzyme isoform BaiA2, at pH 8.7 and 37°C) [[Clostridium] scindens]; 11.6 mM-1 s-1 for choloyl-CoA (wild type enzyme isoform BaiA1, at pH 8.7 and 37°C) [[Clostridium] scindens]; 13.17 mM-1 s-1 for NAD+ (wild type enzyme isoform BaiA2, at pH 8.7 and 37°C) [[Clostridium] scindens]; 15.4 mM-1 s-1 for chenodeoxycholoyl-CoA (wild type enzyme isoform BaiA1, at pH 8.7 and 37°C) [[Clostridium] scindens]; 17.7 mM-1 s-1 for NAD+ (wild type enzyme isoform BaiA1, at pH 8.7 and 37°C) [[Clostridium] scindens]; 18.5 mM-1 s-1 for NAD+ (mutant E42A of isoform BaiA2, at pH 8.7 and 37°C) [[Clostridium] scindens]; 33.3 mM-1 s-1 for lithocholoyl-CoA (wild type enzyme isoform BaiA1, at pH 8.7 and 37°C) [[Clostridium] scindens]; 54.2 mM-1 s-1 for deoxycholoyl-CoA (wild type enzyme isoform BaiA1, at pH 8.7 and 37°C) [[Clostridium] scindens]; 60.4 mM-1 s-1 for 3-oxocholoyl-CoA (wild type enzyme isoform BaiA1, at pH 8.7 and 37°C) [[Clostridium] scindens]; 76.85 mM-1 s-1 for 3-oxocholoyl-CoA (wild type enzyme isoform BaiA2, at pH 8.7 and 37°C) [[Clostridium] scindens]; 84.3 mM-1 s-1 for 3-oxolithocholoyl-CoA (wild type enzyme isoform BaiA1, at pH 8.7 and 37°C) [[Clostridium] scindens]; 93.58 mM-1 s-1 for 3-oxolithocholoyl-CoA (wild type enzyme isoform BaiA2, at pH 8.7 and 37°C) [[Clostridium] scindens]; 101.7 mM-1 s-1 for 3-oxodeoxycholoyl-CoA (wild type enzyme isoform BaiA2, at pH 8.7 and 37°C) [[Clostridium] scindens]; 120.5 mM-1 s-1 for 3-oxochenodeoxycholoyl-CoA (wild type enzyme isoform BaiA1, at pH 8.7 and 37°C) [[Clostridium] scindens]; 131 mM-1 s-1 for 3-oxodeoxycholoyl-CoA (wild type enzyme isoform BaiA1, at pH 8.7 and 37°C) [[Clostridium] scindens]; 151.5 mM-1 s-1 for 3-oxochenodeoxycholoyl-CoA (wild type enzyme isoform BaiA2, at pH 8.7 and 37°C) [[Clostridium] scindens]
Variants: E42A (the mutation improves specificity toward NADP+ by 10fold compared to the wild type enzyme) [[Clostridium] scindens]
Crystal structure: apoenzyme isoform BaiA2 and in complex with NAD+, sitting nano-drop vapor diffusion method, using 30% (w/v) polyethylene glycol 4000, 0.1M Tris-HCl pH 8.5, and 0.2 M sodium acetate [[Clostridium] scindens]
Cloning: expressed in Escherichia coli [[Clostridium] scindens]
Purification: Ni-NTA column chromatography [[Clostridium] scindens]

Enzyme: EC 1.1.1.395: 3alpha-hydroxy bile acid-CoA-ester 3-dehydrogenase.
Class: Oxidoreductases > Acting on the CH-OH group of donors > With NAD+ or NADP+ as acceptor
Synonyms: 3alpha-hydroxy bile acid-CoA-ester 3-dehydrogenase, baiA1, baiA2, baiA3, bile acid-inducible 3 alpha-hydroxysteroid dehydrogenase
MetaCyc pathways: bile acid 7alpha-dehydroxylation; bile acid 7beta-dehydroxylation; bile acids 3-O-epimerization
Mallonee 1995, Names used: baiA1 [Eubacterium sp.]; bile acid-inducible 3 alpha-hydroxysteroid dehydrogenase [Eubacterium sp.]
Gopal-Srivastava 1990, Names used: baiA1 [Eubacterium sp.]; baiA2 [Eubacterium sp.]; baiA3 [Eubacterium sp.]
Mallonee 1999, Names used: baiA2 [Eubacterium sp.]
Bhowmik 2014, Protein: baiA2 (P19337) [[Clostridium] scindens, [Clostridium] scindens VPI 12708]
Bhowmik 2014, Names used: 3alpha-hydroxy bile acid-CoA-ester 3-dehydrogenase [[Clostridium] scindens]; baiA1 (isoform) [[Clostridium] scindens]; baiA2 (isoform) [[Clostridium] scindens]